Pathway: ubiquinone biosynthesis
Organism: Histoplasma mississippiense (Darling's disease fungus)

Class: Cofactor biosynthesis

Member: Ubiquinone biosynthesis protein COQ4, mitochondrial, gene COQ4, UniProt A6QW12, EC 4.1.1.130
  a 4-hydroxy-3-methoxy-5-(all-trans-polyprenyl)benzoate + H(+) = a 2-methoxy-6-(all-trans-polyprenyl)phenol + CO2 [RHEA:81179]
  Cofactors: Zn(2+)
  Location: Mitochondrion inner membrane; Peripheral membrane protein; Matrix side
  Function: Lyase that catalyzes the C1-decarboxylation of 4-hydroxy-3-methoxy-5-(all-trans-polyprenyl)benzoic acid into 2-methoxy-6-(all-trans-polyprenyl)phenol during ubiquinone biosynthesis.
  Evidence for the pathway: by sequence model
